Regulon: Thr_leader regulon
Species: Pasteurella multocida subsp. multocida str. Pm70
Database: RegPrecise 3
Biological process: Threonine biosynthesis
Regulator family: RF00506
Regulog: Thr_leader - Pasteurellales
Regulator type: RNA regulatory element
Size: 3 genes in 1 operons
Method: comparative genomics reconstruction; positions are relative to the first gene's start codon

Regulated operons:
- thrA-thrB-thrC. Element: TAAACGCACTGTGAT... at -176 (score 24.1). Genes: thrA (PM0113): Aspartokinase (EC 2.7.2.4) / Homoserine dehydrogenase (EC 1.1.1.3); thrB (PM0114): Homoserine kinase (EC 2.7.1.39); thrC (PM0115): Threonine synthase (EC 4.2.3.1).
